Data on one enzyme class from the literature (BRENDA) (part 2 of 2)
Reaction: S-adenosyl-L-methionine + cytosine38 in tRNA = S-adenosyl-L-homocysteine + 5-methylcytosine38 in tRNA
Source tissue in Drosophila melanogaster: embryo [Schaefer 2010]; larva [Schaefer 2010]; ovary [Schaefer 2010, Schaefer 2008]; S2 cell [Schaefer 2010]; testis [Schaefer 2010, Schaefer 2008]; blastocyst [Schaefer 2008]; embryo (ubiquitously expressed during early embryogenesis. Expression remains ubiquitous throughout development with enrichment in the foregut and hindgut as well as in the developing mesoderm in gastrulating embryos. Dnmt2 proteins are enriched in actively dividing cells. Dnmt2 localization is highly dynamic during the cell cycle) [Schaefer 2008]; germ cell (Dnmt2-EGFP is highly expressed in the germarium, blastocyst and cyst stages of the female germ line with the exception of follicle cells. Dnmt2-EGFP is mostly present in the cytoplasm but can also be found in nurse cell nuclei. In the male germ line, Dnmt2-EGFP is expressed in most cells, including stem cells as well as in maturing spermatocytes with the exception of the post-mitotic hub cells) [Schaefer 2008]; germarium [Schaefer 2008]; nurse cell [Schaefer 2008]; salivary gland cell line [Schaefer 2008]; spermatocyte [Schaefer 2008]; ovarian follicle [Genenncher 2018]
Variants in Drosophila melanogaster: homozygous Dnmt2-null mutations are viable and fertile, long-term cultivation of Dnmt2 mutant animals might introduce genomic changes accounting for some of the observed phenotypes. Generation of Dnmt2 mutant allele (Dnmt2DELTA5.4), which shows loss of RNA methylation at known tRNA substrates. Catalytically mutant Dnmt2 rescues transposable element (TE) expression changes. Recombinant ectopic expression of the catalytically inactive mutant Dnmt2, which does not reconstitute tRNA methylation, also normalizes TE expression levels. RNAi-mediated knockdown of Dnmt2 in follicle cells. Spliced Gypsy mRNA is significantly elevated in Dnmt2 mutants after heat shock, but not in controls, functional Gypsy retroviral particles can be formed in Dnmt2 mutants. Specific eccDNAs accumulate in RCMT mutants. RCMT mutants display reduced tRNA stability and tRNA abundance [Genenncher 2018]
Temperature optimum in Drosophila melanogaster: 37 °C [Schaefer 2010]
Cloning in Drosophila melanogaster: gene Dnmt2, quantitative RT-PCR expression analysis [Genenncher 2018]
Natural substrates and products in Schizosaccharomyces pombe: Dnmt2 enzymes are cytosine-5 methyltransferases that methylate C38 of several tRNAs. Pmt1 shows a striking selectivity for tRNAAsp methylation, which distinguishes Pmt1 from other Dnmt2 homologues. C34 of tRNAPro is a Pmt1- and queuosine-independent tRNA methylation site in Schizosaccharomyces pombe [Mueller 2015a]; S-adenosyl-L-methionine + cytosine38 in tRNAAsp -> S-adenosyl-L-homocysteine + 5-methylcytosine38 in tRNAAsp [Mueller 2015a, Ehrenhofer-Murray 2017]; Dnmt2 enzymes are transfer RNA (tRNA) methyltransferases for cytosine-5 methylation, foremost C38 (m5C38) of tRNAAsp [Ehrenhofer-Murray 2017]; S-adenosyl-L-methionine + cytosine38 in tRNA -> S-adenosyl-L-homocysteine + 5-methylcytosine38 in tRNA [Ehrenhofer-Murray 2017]; S-adenosyl-L-methionine + cytosine38 in G34tRNAAsp -> S-adenosyl-L-homocysteine + 5-methylcytosine38 in G34tRNAAsp [Johannsson 2018]; S-adenosyl-L-methionine + cytosine38 in Q34tRNAAsp -> S-adenosyl-L-homocysteine + 5-methylcytosine38 in Q34tRNAAsp (preferred substrate) [Johannsson 2018]
Substrates and products in Schizosaccharomyces pombe: in vitro methylation activity on tRNAAsp and, to a lesser extent, tRNAGlu. No methylation activity with C38-containing tRNAs for histidine, glutamate, and valine [Mueller 2015a]; S-adenosyl-L-methionine + cytosine38 in tRNAGlu -> S-adenosyl-L-homocysteine + 5-methylcytosine38 in tRNAGlu (25% of the activity with tRNAAsp, the activity with tRNAGlu is not affected by the presence of peptone) [Mueller 2015a]; S-adenosyl-L-methionine + cytosine38 in tRNAAsp -> S-adenosyl-L-homocysteine + 5-methylcytosine38 in tRNAAsp [Mueller 2015b]; S-adenosyl-L-methionine + cytosine38 in tRNAAsp -> 972 S-adenosyl-L-homocysteine + 5-methylcytosine38 in tRNAAsp [Mueller 2015b]; S-adenosyl-L-methionine + cytosine38 in tRNAGlu -> S-adenosyl-L-homocysteine + 5-methylcytosine38 in tRNGlu [Mueller 2015b]; S-adenosyl-L-methionine + cytosine38 in tRNAGlu -> 972 S-adenosyl-L-homocysteine + 5-methylcytosine38 in tRNGlu [Mueller 2015b]; Q34tRNAAsp exhibits an only slightly increased affinity for Dnmt2 in comparison to unmodified G34tRNA [Johannsson 2018]
Cofactors in Schizosaccharomyces pombe: S-adenosyl-L-methionine [Mueller 2015a, Ehrenhofer-Murray 2017, Johannsson 2018]
Metals and ions in Schizosaccharomyces pombe: Mg2+ (required) [Mueller 2015a]
Activators (+) in Schizosaccharomyces pombe: queuine (a micronutrient that is scavenged by higher eukaryotes from the diet and gut microflora. The enzyme is strongly stimulated by prior queuosine modification of the substrate tRNA. In vivo tRNA methylation levels are stimulated by growth of cells in queuine-containing medium) [Mueller 2015a]; the presence of the nucleotide queuosine (Q) in tRNAAsp strongly stimulates Dnmt2 activity both in vivo and in vitro. Queuine, the respective base, is a hypermodified guanine analogue that is synthesized from guanosine-5'-triphosphate (GTP) by bacteria. Most eukaryotes have queuosine in their tRNA. However, they cannot synthesize it themselves, but rather salvage it from food or from gut microbes. The queuine obtained from these sources comes from the breakdown of tRNAs, where the queuine ultimately is synthesized by bacteria. Queuine thus has been termed a micronutrient [Ehrenhofer-Murray 2017]
KM in Schizosaccharomyces pombe: Q34tRNAAsp exhibits an only slightly increased affinity for Dnmt2 in comparison to unmodified G34tRNA. Kinetic analysis, overview. Quantitative analysis of Dnmt2 tRNA complex formation [Johannsson 2018]; 0.00688 mM for cytosine38 in Q34tRNAAsp (pH 7.5, temperature not specified in the publication) [Johannsson 2018]; 0.01559 mM for cytosine38 in G34tRNAAsp (pH 7.5, temperature not specified in the publication) [Johannsson 2018]
Function in Schizosaccharomyces pombe: malfunction (methylation at C11 of tRNASer (GCT) shows an inverse correlation to the presence of Pmt1 and queuine in pmt1-mutant cells in that its level increases from 23 to 37% in the absence of Pmt1) [Mueller 2015a]; physiological function (Pmt1 provides in vivo tRNA methylation activity that is strongly controlled by nutritional cues) [Mueller 2015a]; malfunction (combined phenotypes for the absence of Dnmt2 and queuosine (Q). Schizosaccharomyces pombe lacking Dnmt2 is viable and fertile) [Ehrenhofer-Murray 2017]; variations in queuosine (Q) levels during development and in different organs. Organismal roles for tRNA queuosinylation [Ehrenhofer-Murray 2017]; physiological function (nutritional regulation of Dnmt2 in the fission yeast Schizosaccharomyces pombe, cross-talk between Dnmt2-dependent tRNA methylation and queuosine modification, overview. The presence of the nucleotide queuosine (Q) in tRNAAsp strongly stimulates Dnmt2 activity both in vivo and in vitro. Dnmt2 methylation and queuosine modification with respect to translation as well as the organismal consequences of the absence of these modifications, modeling of the functional cooperation between these modifications, overview. The strong Q-dependence observed for Schizosaccharomyces pombe Dnmt2 may be unique to (or strongest in) this organism. Protection of tRNAs from endonucleolytic cleavage by Q and m5C38 modification) [Ehrenhofer-Murray 2017]; enzyme Dnmt2 from Schizosaccharomyces pombe contains the entire active site loop. The interaction with tRNA is analyzed by means of mass spectrometry using UV cross-linked Dnmt2-tRNA complex. Cross-link data and computational docking of Dnmt2 and tRNAAsp reveal Q34 positioned adjacent to the S-adenosylmethionine occupies the active site, suggesting that the observed increase of Dnmt2 catalytic efficiency by queuine originates from optimal positioning of the substrate molecules and residues relevant for methyl transfer. Observation of displacement of the cytosine from the codon-anticodon helix and distortion of the latter, hinting to a role of the Q-modification in translational accuracy. Analysis of spDnmt2 electrostatic surface potentials unveils predominantly positively charged surface around the SAH indicating possible interaction with the tRNA phosphate backbone. But structure exposes a strongly negatively charged cavity in close proximity to the sulfur of S-adenosyl-L-homocysteine formed by the conserved catalytic residue Glu121 [Johannsson 2018]
Function in Schizosaccharomyces pombe: physiological function (enzyme Dnmt2 methylates cytosine at position 38 of tRNAAsp. A correlation between the presence of the hypermodified nucleoside queuosine (Q) at position 34 of tRNAAsp and the Dnmt2 dependent C38 methylation has recently been found in vivo for Schizosaccharomcyces pombe. Dnmt2 shows an increase for in vitro transcribed tRNAAsp containing Q34 compared to the unmodified substrate, structural basis for the Q-dependency, overview. The C38 methylation of tRNAAsp in Schizosaccharomcyces pombe depends on the presence of queuosine (Q), a hypermodified nucleoside at position 34 of tRNAAsp, tRNAAsn, tRNATyr, and tRNAHis10) [Johannsson 2018]
Expression in Schizosaccharomyces pombe: down-regulated (cultivation of Schizosaccharomyces pombe in minimal medium leads to approximately 23% of tRNAAsp methylation) [Mueller 2015a]; methylation is not enhanced by stress conditions such as glucose starvation, heat stress or oxidative stress [Mueller 2015a]; up-regulated (tRNAAsp methylation is induced to 100% when cells are grown in the presence of peptone) [Mueller 2015a]
Variants in Schizosaccharomyces pombe: generation of a Prmt1-deletion mutant [Mueller 2015a]
pH optimum in Schizosaccharomyces pombe: 7.5 (assay at) [Mueller 2015a, Johannsson 2018]
Temperature optimum in Schizosaccharomyces pombe: 22 °C (assay at) [Mueller 2015a]
Crystal structure in Schizosaccharomyces pombe: purified recombinant enzyme Dnmt2, sitting-drop vapor diffusion technique, mixing of equal volumes of 2 mg/ml protein solution and crystallization buffer containing 50 mM MES, pH 6.5, 1% w/v PEG 4000, and 4 mM MgCl2, 4°C, 5-7 days, X-ray diffraction structure determination and analysis at 1.7 A resolution, molecular replacement using the structure of Entamoebae histolytica Dnmt2 homologue EhMeth (PBD ID 3QV2), modelling [Johannsson 2018]
Cloning in Schizosaccharomyces pombe: recombinant expression of GST-tagged enzyme in Escherichia coli strain BL21(DE3) [Johannsson 2018]
Purification in Schizosaccharomyces pombe: recombinant GST-tagged enzyme from Escherichia coli strain BL21(DE3) by ultracentrifugation, glutathione affinity chromatography, and tag cleavage through PreScission protease, followed by heparin affinity chromatography, gel filtration, and ultrafiltration [Johannsson 2018]
Natural substrates and products in Plasmodium falciparum: the DNA methyltransferase homologue TRDMT1 in Plasmodium falciparum specifically methylates endogenous aspartic acid tRNA [Govindaraju 2017]; S-adenosyl-L-methionine + cytosine38 in tRNAAsp -> S-adenosyl-L-homocysteine + 5-methylcytosine38 in tRNAAsp [Govindaraju 2017]
Substrates and products in Plasmodium falciparum: no activity with DNA and other tRNA substrates. Plasmodium falciparum has two isodecoders for valine tRNA, and the very low activity is seen on valine 1 substrate, whereas no activity can be detected on valine 2 tRNA substrate. Purified Pf-TRDMT1 methylates tRNA-Asp at C38 position [Govindaraju 2017]; S-adenosyl-L-methionine + cytosine38 in tRNAAsp -> S-adenosyl-L-homocysteine + 5-methylcytosine38 in tRNAAsp (assay with tritium-labeled SAM, specific for tRNAAsp) [Govindaraju 2017]; S-adenosyl-L-methionine + cytosine38 in tRNAVal -> S-adenosyl-L-homocysteine + 5-methylcytosine38 in tRNAVal (assay with tritium-labeled SAM, very low activity) [Govindaraju 2017]
Cofactors in Plasmodium falciparum: S-adenosyl-L-methionine [Govindaraju 2017]
Metals and ions in Plasmodium falciparum: Mg2+ (required) [Govindaraju 2017]
Function in Plasmodium falciparum: evolution (phylogenetic analysis revealed that Plasmodium falciparum TRDMT1 clusters into tRNA specific methyltransferase family. The enzyme structure harbors all the essential motifs for C5 DNA methylation activity as well as tRNA methylation) [Govindaraju 2017]; physiological function (TRDMT1, a conserved homolog of DNA methyltransferase DNMT2, specifically methylates endogenous aspartic acid tRNA, but not DNA. TRDMT1 mediated C38 methylation of aspartic acid tRNA might play a critical role by translational regulation of important proteins and modulate the pathogenicity of the malarial parasite. Methylation of aspartic acid tRNA can modulate Plasmodium falciparum pathogenicity through translational regulation of functionally important proteins. 5-Methyl cytosines are present only on the RNA and not on the DNA of Plasmodium falciparum) [Govindaraju 2017]
Variants in Plasmodium falciparum: construction of enzyme mutant Pf-NDELTATRDMT1 lacking the N-terminus. The Pf-NDELTATRDMT1 protein consists of motifs specific for both DNA and tRNA methyltransferases, substrate specificity analysis reveals that no DNA methylation activity can be detected, but Pf-NDELTATRDMT1 methylates only tRNA-Asp and very weakly tRNA-Val [Govindaraju 2017]
pH optimum in Plasmodium falciparum: 7.6-8 (assay at) [Govindaraju 2017]
Temperature optimum in Plasmodium falciparum: 37 °C (assay at) [Govindaraju 2017]
Cloning in Plasmodium falciparum: gene DNMT2, sequence comparisons and phylogenetic analysis, recombinant expression of His-tagged enzyme in Escherichia coli strain Rosetta2 (DE3) [Govindaraju 2017]
Purification in Plasmodium falciparum: recombinant His-tagged enzyme from Escherichia coli strain Rosetta2 (DE3) by nickel affinity chromatography and dialysis [Govindaraju 2017]
Natural substrates and products in Bos taurus: the enzyme DNMT2 is responsible for methylation of cytosine 38 in the anticodon loop of aspartic acid transfer RNA instead of transferring methyl group to the cytosine residues of DNA [Uysal 2015]; S-adenosyl-L-methionine + cytosine38 in tRNAAsp -> S-adenosyl-L-homocysteine + 5-methylcytosine38 in tRNAAsp [Uysal 2015]
Cofactors in Bos taurus: S-adenosyl-L-methionine [Uysal 2015]
Function in Bos taurus: evolution (DNMT2 exhibits different expression patterns in different mammalian species. General structure of mammalian DNMTs: the enzymes are composed of three main parts: N-terminal regulatory domain, central linker region, and C-terminal catalytic domain. The N-terminal regulatory domain includes the following subdomains: charge rich-region, proliferating cell nuclear antigen-binding, nuclear localization signal, cytosine-rich zinc finger DNA-binding, polybromo homology, and tetrapeptide chromatin binding. The C-terminal catalytic domain includes six conserved motifs: the motif I contains an AdoMet binding site, the motif IV binds to substrate cytosine at its active site, the motif VI involves glutamyl residues serving as a donor, the motif IX maintains stability of the substrate-binding site, and the motif X functions in formation of the AdoMet binding site. DNMT2 is structurally and functionally different from other DNMTs because it does not possess the N-terminal regulatory domain) [Uysal 2015]; malfunction (the enzyme knockout causes disruption of RNA methyltransferase activity) [Uysal 2015]; physiological function (though DNMT2 has a catalytic domain at its C-terminus, it cannot catalyze either de novo or maintenance methylation process due to the absence of the N-terminal domain that enables other DNMT enzymes to bind DNA sequences and other regulatory proteins. DNMT2 is responsible for methylation of cytosine 38 in the anticodon loop of aspartic acid transfer RNA instead of transferring methyl group to the cytosine residues of DNA) [Uysal 2015]
Localisation in Bos taurus: the major function of the N-terminal domain is to determine subcellular localization of the enzyme [Uysal 2015]
Source tissue in Bos taurus: embryo (early, DNMT2 gene transcript in bovine preimplantation embryos is expressed at the 2-cell, 4-cell, 8-cell, 16-cell, morula and blastocyst stage embryos) [Uysal 2015]; the Dnmt2 mRNA is present at very low levels during early bovine preimplantation development, but its expression remarkably increases at morula stage, developmental expression analysis of DNMT2, overview [Uysal 2015]; oocyte [Uysal 2015]
Cloning in Bos taurus: alternative splicing of the full-length DNMT2 premRNA occurs in preimplantation embryos [Uysal 2015]
Natural substrates and products in Dictyostelium discoideum: Dnmt2 enzymes are cytosine-5 methyltransferases that methylate C38 of several tRNAs [Mueller 2015a]; S-adenosyl-L-methionine + cytosine38 in tRNA -> S-adenosyl-L-homocysteine + 5-methylcytosine38 in tRNA [Mueller 2015a]
Substrates and products in Dictyostelium discoideum: S-adenosyl-L-methionine + cytosine38 in tRNAAsp -> S-adenosyl-L-homocysteine + 5-methylcytosine38 in tRNAAsp [Mueller 2015a]
Cofactors in Dictyostelium discoideum: S-adenosyl-L-methionine [Mueller 2015a]
Metals and ions in Dictyostelium discoideum: Mg2+ (required) [Mueller 2015a]
Activators (+) in Dictyostelium discoideum: queuine (a micronutrient that is scavenged by higher eukaryotes from the diet and gut microflora. The enzyme is strongly stimulated by prior queuosine modification of the substrate tRNA. In vivo tRNA methylation levels are stimulated by growth of cells in queuine-containing medium) [Mueller 2015a]
Variants in Dictyostelium discoideum: generation of a DnmA-deletion mutant [Mueller 2015a]
pH optimum in Dictyostelium discoideum: 7.5 (assay at) [Mueller 2015a]
Temperature optimum in Dictyostelium discoideum: 22 °C (assay at) [Mueller 2015a]
Cloning in Dictyostelium discoideum: overexpression of GFP-tagged DnmA in Dictyostelium discoideum [Mueller 2015a]
Natural substrates and products in Arabidopsis thaliana: S-adenosyl-L-methionine + cytosine38 in tRNAAsp(GTC) -> S-adenosyl-L-homocysteine + 5-methylcytosine38 in tRNAAsp(GTC) [Burgess 2015]; S-adenosyl-L-methionine + cytosine38 in tRNAGly(GCC) -> S-adenosyl-L-homocysteine + 5-methylcytosine38 in tRNAGly(GCC) [Burgess 2015]
Cofactors in Arabidopsis thaliana: S-adenosyl-L-methionine [Burgess 2015]
Function in Arabidopsis thaliana: evolution (identification of single-nucleotide resolution of cytosine 5-methylation sites in non-coding ribosomal RNAs and transfer RNAs of all three subcellular transcriptomes across six diverse species, overview. Both the nucleotide position and percent methylation of tRNAs and rRNAs cytosine 5-methylation sites are conserved across all species analysed, overview) [Burgess 2015]; malfunction (trdmt1/trm4b double mutants are hypersensitive to the antibiotic hygromycin B. Non-methylated C38 in trdmt1-defective plants results in loss of HpyCH4IV restriction site) [Burgess 2015]; physiological function (post-transcriptional methylation of RNA cytosine residues to 5-methylcytosine is an important modification that regulates RNA metabolism. Identification of cytosine 5-methylation sites in nuclear, chloroplast and mitochondrial tRNAs. Nuclear tRNA methylation requires two evolutionarily conserved methyltransferases, TRDMT1 and TRM4B, EC 2.1.1.202) [Burgess 2015]
Localisation in Arabidopsis thaliana: nucleus [Burgess 2015]
Natural substrates and products in Schizosaccharomyces pombe 972 / Schizosaccharomyces pombe ATCC 24843: Dnmt2 enzymes are transfer RNA (tRNA) methyltransferases for cytosine-5 methylation, foremost C38 (m5C38) of tRNAAsp [Ehrenhofer-Murray 2017]; S-adenosyl-L-methionine + cytosine38 in tRNA -> S-adenosyl-L-homocysteine + 5-methylcytosine38 in tRNA [Ehrenhofer-Murray 2017]; S-adenosyl-L-methionine + cytosine38 in tRNAAsp -> S-adenosyl-L-homocysteine + 5-methylcytosine38 in tRNAAsp [Ehrenhofer-Murray 2017]; S-adenosyl-L-methionine + cytosine38 in G34tRNAAsp -> S-adenosyl-L-homocysteine + 5-methylcytosine38 in G34tRNAAsp [Johannsson 2018]; S-adenosyl-L-methionine + cytosine38 in Q34tRNAAsp -> S-adenosyl-L-homocysteine + 5-methylcytosine38 in Q34tRNAAsp (preferred substrate) [Johannsson 2018]
Substrates and products in Schizosaccharomyces pombe 972 / Schizosaccharomyces pombe ATCC 24843: Q34tRNAAsp exhibits an only slightly increased affinity for Dnmt2 in comparison to unmodified G34tRNA [Johannsson 2018]
Natural substrates and products in Mus musculus C57BL/6: Dnmt2 methylates C38 of tRNA in the bone marrow and modulates the stability and fragmentation of substrate tRNAs [Tuorto 2015]; S-adenosyl-L-methionine + cytosine38 in tRNAAspGTC -> S-adenosyl-L-homocysteine + 5-methylcytosine38 in tRNAAspGTC (Dnmt2-mediated methylation at position C38 in the anticodon loop of tRNA-Asp may have a role in the discrimination between Asp and Glu near-cognate codons) [Tuorto 2015]; S-adenosyl-L-methionine + cytosine38 in tRNAGlyGCC -> S-adenosyl-L-homocysteine + 5-methylcytosine38 in tRNAGlyGCC [Tuorto 2015]; S-adenosyl-L-methionine + cytosine38 in tRNAValAAC -> S-adenosyl-L-homocysteine + 5-methylcytosine38 in tRNAValAAC [Tuorto 2015]
Substrates and products in Mus musculus C57BL/6: S-adenosyl-L-methionine + cytosine38 in tRNAAspGTC -> S-adenosyl-L-homocysteine + 5-methylcytosine38 in tRNAAspGTC [Tuorto 2015]
Function in Danio rerio: malfunction (knockdown of Dnmt2 protein in zebrafish embryos confers differentiation defects in particular organs, including the retina, liver, and brain) [Rai 2007]; physiological function (Dnmt2 methylates an RNA species of about 80 bases, consistent with tRNA methylation. Thus, Dnmt2 promotes zebrafish development, likely through cytoplasmic RNA methylation) [Rai 2007]
Localisation in Danio rerio: cytoplasm [Rai 2007]
Source tissue in Danio rerio: embryo [Rai 2007]

Enzyme: EC 2.1.1.204: tRNA (cytosine38-C5)-methyltransferase.
Names used in Drosophila melanogaster: Dnmt2 [Schaefer 2010, Schaefer 2008, Jurkowski 2008, Ehrenhofer-Murray 2017, Genenncher 2018]; (cytosine-5) RNA methyltransferase [Genenncher 2018]; cytosine-5 tRNA methyltransferase [Genenncher 2018]; dDnmt2 [Genenncher 2018]; RCMT [Genenncher 2018]
Protein in Schizosaccharomyces pombe: studied in [Mueller 2015a]; pmt1 (P40999) [Ehrenhofer-Murray 2017, Mueller 2015b, Johannsson 2018]
Names used in Schizosaccharomyces pombe: Dnmt2 [Mueller 2015a, Ehrenhofer-Murray 2017, Johannsson 2018]; PMT1 [Mueller 2015a, Mueller 2015b]; pombe methyltransferase 1 [Mueller 2015a]; spDnmt2 [Johannsson 2018]
Protein in Plasmodium falciparum: PF3D7_0727300 (Q8IBI4) [Govindaraju 2017]
Names used in Plasmodium falciparum: Pf-DNMT2 [Govindaraju 2017]; TRDMT1 [Govindaraju 2017]; tRNA aspartic acid methyltransferase 1 [Govindaraju 2017]
Protein in Bos taurus: studied in [Uysal 2015]
Names used in Bos taurus: Dnmt2 [Uysal 2015]
Protein in Dictyostelium discoideum: studied in [Mueller 2015a]
Names used in Dictyostelium discoideum: DnmA [Mueller 2015a]; Dnmt2 [Mueller 2015a]
Protein in Arabidopsis thaliana: studied in [Burgess 2015]
Names used in Arabidopsis thaliana: DNA methyltransferase 2 [Burgess 2015]; Dnmt2 [Burgess 2015]; transfer RNA aspartic acid methyltransferase 1 [Burgess 2015]; TRDMT1 [Burgess 2015]
Protein in Schizosaccharomyces pombe 972 / Schizosaccharomyces pombe ATCC 24843: pmt1 (P40999) [Ehrenhofer-Murray 2017, Johannsson 2018]
Protein in Mus musculus C57BL/6: Trdmt1 (O55055) [Tuorto 2015]
Protein in Danio rerio: studied in [Rai 2007]
Protein in no activity in Saccharomyces cerevisiae: studied in [Ehrenhofer-Murray 2017]
Names used in no activity in Saccharomyces cerevisiae: Dnmt2 [Ehrenhofer-Murray 2017]
Protein in no activity in Trypanosoma brucei: studied in [Militello 2014]

References:
[Rai 2007] Rai, K.; Chidester, S.; Zavala, C.V.; Manos, E.J.; James, S.R.; Karpf, A.R.; Jones, D.A.; Cairns, B.R. Dnmt2 functions in the cytoplasm to promote liver, brain, and retina development in zebrafish (2007), Genes Dev., 21, 261-266.
[Schaefer 2010] Schaefer, M.; Pollex, T.; Hanna, K.; Tuorto, F.; Meusburger, M.; Helmm M.; Lyko, F. RNA methylation by Dnmt2 protects transfer RNAs against stress-induced cleavage (2010), Genes Dev., 24, 1590-1595.
[Schaefer 2008] Schaefer, M.; Steringer, J.P.; Lyko, F. The Drosophila cytosine-5 methyltransferase Dnmt2 is associated with the nuclear matrix and can access DNA during mitosis (2008), PLoS One, 3, e1414.
[Jurkowski 2008] Jurkowski, T.P.; Meusburger, M.; Phalke, S.; Helm, M.; Nellen, W.; Reuter, G.; Jeltsch, A. Human DNMT2 methylates tRNA(Asp) molecules using a DNA methyltransferase-like catalytic mechanism (2008), RNA, 14, 1663-1670.
[Uysal 2015] Uysal, F.; Akkoyunlu, G.; Ozturk, S. Dynamic expression of DNA methyltransferases (DNMTs) in oocytes and early embryos (2015), Biochimie, 116, 103-113.
[Burgess 2015] Burgess, A.; David, R.; Searle, I. Conservation of tRNA and rRNA 5-methylcytosine in the kingdom Plantae (2015), BMC Plant Biol., 15, 199.
[Tuorto 2015] Tuorto, F.; Herbst, F.; Alerasool, N.; Bender, S.; Popp, O.; Federico, G.; Reitter, S.; Liebers, R.; Stoecklin, G.; Groene, H.J.; Dittmar, G.; Glimm, H.; Lyko, F. The tRNA methyltransferase Dnmt2 is required for accurate polypeptide synthesis during haematopoiesis (2015), EMBO J., 34, 2350-2362.
[Militello 2014] Militello, K.T.; Chen, L.M.; Ackerman, S.E.; Mandarano, A.H.; Valentine, E.L. A map of 5-methylcytosine residues in Trypanosoma brucei tRNA revealed by sodium bisulfite sequencing (2014), Mol. Biochem. Parasitol., 193, 122-126.
[Mueller 2015a] Mueller, M.; Hartmann, M.; Schuster, I.; Bender, S.; Thuering, K.L.; Helm, M.; Katze, J.R.; Nellen, W.; Lyko, F.; Ehrenhofer-Murray, A.E. Dynamic modulation of Dnmt2-dependent tRNA methylation by the micronutrient queuine (2015), Nucleic Acids Res., 43, 10952-10962.
[Govindaraju 2017] Govindaraju, G.; Jabeena, C.A.; Sethumadhavan, D.V.; Rajaram, N.; Rajavelu, A. DNA methyltransferase homologue TRDMT1 in Plasmodium falciparum specifically methylates endogenous aspartic acid tRNA (2017), Biochim. Biophys. Acta, 1860, 1047-1057 .
[Ehrenhofer-Murray 2017] Ehrenhofer-Murray, A.E. Cross-talk between Dnmt2-dependent tRNA methylation and queuosine modification (2017), Biomolecules, 7, 14 .
[Genenncher 2018] Genenncher, B.; Durdevic, Z.; Hanna, K.; Zinkl, D.; Mobin, M.B.; Senturk, N.; Da Silva, B.; Legrand, C.; Carre, C.; Lyko, F.; Schaefer, M. Mutations in cytosine-5 tRNA methyltransferases impact mobile element expression and genome stability at specific DNA repeats (2018), Cell Rep., 22, 1861-1874 .
[Mueller 2015b] Mueller, M.; Hartmann, M.; Schuster, I.; Bender, S.; Thuering, K.L.; Helm, M.; Katze, J.R.; Nellen, W.; Lyko, F.; Ehrenhofer-Murray, A.E. Dynamic modulation of Dnmt2-dependent tRNA methylation by the micronutrient queuine (2015), Nucleic Acids Res., 43, 10952-10962 .
[Johannsson 2018] Johannsson, S.; Neumann, P.; Wulf, A.; Welp, L.M.; Gerber, H.D.; Krull, M.; Diederichsen, U.; Urlaub, H.; Ficner, R. Structural insights into the stimulation of S. pombe Dnmt2 catalytic efficiency by the tRNA nucleoside queuosine (2018), Sci. Rep., 8, 8880 .